MNXR143338: RE2445

Reaction: Lysyl-proline (MNXM1371379) + N-acetyl-seryl-aspartate (MNXM725868) = N-acetyl-seryl-aspartyl-lysyl-proline (MNXM163855) + H2O (WATER)
Mass and charge balanced.
Compounds:
- Lysyl-proline (MNXM1371379; biggM:CE5869), C11H22N3O3, charge 1, SMILES [NH3+]CCCCC([NH3+])C(=O)N1CCCC1C(=O)[O-]
- N-acetyl-seryl-aspartate (MNXM725868; biggM:CE5868), C9H12N2O7, charge -2, SMILES CC([O-])=N[C@@H](CO)C(O)=N[C@H](CC(=O)[O-])C(=O)O
- N-acetyl-seryl-aspartyl-lysyl-proline (MNXM163855; biggM:CE5867), C20H32N5O9, charge -1, SMILES CC(=O)N[C@@H](CO)C(=O)N[C@H](CC(=O)[O-])C(=O)N[C@@H](CCCC[NH3+])C(=O)N1CCC[C@H]1C(=O)[O-]
- H2O (WATER; mnx:WATER), H2O, charge 0, SMILES [H]O[H]

The same reaction in each source database:
- BiGG RE2445C (RE2445): N-acetyl-seryl-aspartate + Lysyl-proline = H2O H2O + N-acetyl-seryl-aspartyl-lysyl-proline
- BiGG RE2445E (Peptidyl-Dipeptidase A): N-acetyl-seryl-aspartate + Lysyl-proline = H2O H2O + N-acetyl-seryl-aspartyl-lysyl-proline
- VMH RE2445C: Water + N-acetyl-seryl-aspartyl-lysyl-proline => N-acetyl-seryl-aspartate + lysyl-proline
- VMH RE2445E: Water + N-acetyl-seryl-aspartyl-lysyl-proline => N-acetyl-seryl-aspartate + lysyl-proline
